Protein lipoylation via endogenous pathway in Rickettsia conorii (strain ATCC VR-613 / Malish 7)

Class: Protein modification

Sub-pathway: protein N(6)-(lipoyl)lysine from octanoyl-[acyl-carrier-protein]
Step 1 of 2: Octanoyltransferase, gene lipB (RC1357), UniProt Q92FX0, EC 2.3.1.181
  octanoyl-[ACP] + L-lysyl-[protein] = N(6)-octanoyl-L-lysyl-[protein] + holo-[ACP] + H(+) [RHEA:17665]
  Location: Cytoplasm
  Evidence for the pathway: by sequence model
Step 2 of 2: Lipoyl synthase, gene lipA (RC1145), UniProt Q92GH8, EC 2.8.1.8
  [[Fe-S] cluster scaffold protein carrying a second [4Fe-4S](2+) cluster] + N(6)-octanoyl-L-lysyl-[protein] + 2 oxidized [2Fe-2S]-[ferredoxin] + 2 S-adenosyl-L-methionine + 4 H(+) = [[Fe-S] cluster scaffold protein] + N(6)-[(R)-dihydrolipoyl]-L-lysyl-[protein] + 4 Fe(3+) + 2 hydrogen sulfide + 2 5'-deoxyadenosine + 2 L-methionine + 2 reduced [2Fe-2S]-[ferredoxin] [RHEA:16585]
  Cofactors: [4Fe-4S] cluster
  Location: Cytoplasm
  Evidence for the pathway: by sequence model
